EC 2.8.2.B7: Vargula-luciferin sulfotransferase (BRENDA)

Protein:
- i.e. Cypridina hilgendorfii; Vargula hilgendorfii [Nakamura 2020]

Natural substrates and products:
- adenosine 3',5'-bisphosphate + Cypridina luciferyl sulfate -> 3'-phosphoadenylyl sulfate + Cypridina luciferin; Vargula hilgendorfii [Nakamura 2020]

Substrates and products:
- adenosine 3',5'-bisphosphate + Cypridina luciferyl sulfate -> 3'-phosphoadenylyl sulfate + Cypridina luciferin (the luminescence activity of crude extracts of Vargula hilgendorfii is significantly stimulated by the addition of acetic acid. This stimulation may be explained by an efficient supply of adenosine 3',5'-diphosphate from 3'-phosphoadenosine 5'-phosphosulfate catalyzed by a sulfotransferase. Acetic acid acts as a sulfate acceptor from 3'-phosphoadenosine 5'-phosphosulfate, followed by forming acetyl sulfate and adenosine 3', 5'-diphosphate); Vargula hilgendorfii [Nakamura 2020]

Names used:
- Cypridina luciferin; Vargula hilgendorfii [Nakamura 2020]

References:
[Nakamura 2020] Nakamura, M.; Matsuda, K.; Morikawa, T.; Ishizuka, K.; Inouye, S. Efficient conversion to Cypridina luciferin from Cypridina luciferyl sulfate, coupled with enzymatic sulfation of acetic acid (2020), Biochem. Biophys. Res. Commun., 529, 678-684 .